Compound: Reduced putidaredoxin
KEGG compound C02069

## Reactions
Reduced putidaredoxin + (+)-Camphor + Oxygen <=> (+)-exo-5-Hydroxycamphor + Oxidized putidaredoxin + H2O (R03818, EC 1.14.15.1)
(+)-Camphor + Reduced putidaredoxin + Oxygen <=> (+)-6-endo-Hydroxycamphor + Oxidized putidaredoxin + H2O (R10047, EC 1.14.15.10)
Reduced putidaredoxin + NAD+ <=> Oxidized putidaredoxin + NADH + H+ (R10048, EC 1.18.1.5)
(-)-Camphor + Reduced putidaredoxin + Oxygen <=> (-)-3-exo-Hydroxycamphor + Oxidized putidaredoxin + H2O (R13092, EC 1.14.15.1)

## Cross-references
PubChem: 5157
ChEBI: 17644
